Relations of Homo sapiens TBL1XR1 in PhosphoSitePlus, through Pathway Commons

TBL1XR1 has its phosphorylation controlled by PRKCD [PMID 18374649, 23186163, 25159151].